Organism: Mycobacterium avium

Member: Aconitate hydratase A, gene acn, UniProt O08451, EC 4.2.1.3, 4.2.1.99
  citrate = D-threo-isocitrate [RHEA:10336]
  (2S,3R)-3-hydroxybutane-1,2,3-tricarboxylate = 2-methyl-cis-aconitate + H2O [RHEA:17941]
  Cofactors: [4Fe-4S] cluster
  Evidence for the pathway: by similarity

Pathway: propanoate degradation (organic acid metabolism) in Mycobacterium avium.
